Pathway: L-tryptophan biosynthesis
Organism: Mycobacterium tuberculosis (strain ATCC 25618 / H37Rv)

Class: Amino-acid biosynthesis

Sub-pathway: L-tryptophan from chorismate
Step 1 of 5: Anthranilate synthase component 1, gene trpE (Rv1609), UniProt P9WFX3, EC 4.1.3.27
  chorismate + L-glutamine = anthranilate + pyruvate + L-glutamate + H(+) [RHEA:21732]
  Cofactors: Mg(2+)
  Regulation: Feedback inhibited by tryptophan.
  Function: Part of a heterotetrameric complex that catalyzes the two-step biosynthesis of anthranilate, an intermediate in the biosynthesis of L-tryptophan. In the first step, the glutamine-binding beta subunit (TrpG) of anthranilate synthase (AS) provides the glutamine amidotransferase activity which generates ammonia as a substrate that, along with chorismate, is used in the second step, catalyzed by the large alpha subunit of AS (TrpE) to produce anthranilate. In the absence of TrpG, TrpE can synthesize anthranilate directly from chorismate and high concentrations of ammonia (By similarity).
Step 1 of 5: Anthranilate synthase component 2, gene trpG (Rv0013), UniProt P9WN35, EC 4.1.3.27
  chorismate + L-glutamine = anthranilate + pyruvate + L-glutamate + H(+) [RHEA:21732]
Step 2 of 5: Anthranilate phosphoribosyltransferase, gene trpD (Rv2192c), UniProt P9WFX5, EC 2.4.2.18
  N-(5-phospho-beta-D-ribosyl)anthranilate + diphosphate = 5-phospho-alpha-D-ribose 1-diphosphate + anthranilate [RHEA:11768]
  Cofactors: Mg(2+)
  Evidence for the pathway: by sequence model
Step 3 of 5: Phosphoribosyl isomerase A, gene priA (Rv1603), UniProt P9WMM5, EC 5.3.1.16, 5.3.1.24
  1-(5-phospho-beta-D-ribosyl)-5-[(5-phospho-beta-D-ribosylamino)methylideneamino]imidazole-4-carboxamide = 5-[(5-phospho-1-deoxy-D-ribulos-1-ylimino)methylamino]-1-(5-phospho-beta-D-ribosyl)imidazole-4-carboxamide [RHEA:15469]
  N-(5-phospho-beta-D-ribosyl)anthranilate = 1-(2-carboxyphenylamino)-1-deoxy-D-ribulose 5-phosphate [RHEA:21540]
  Location: Cytoplasm
  Function: Involved in both the histidine and tryptophan biosynthetic pathways.
Step 4 of 5: Indole-3-glycerol phosphate synthase, gene trpC (Rv1611), UniProt P9WFX7, EC 4.1.1.48
  1-(2-carboxyphenylamino)-1-deoxy-D-ribulose 5-phosphate + H(+) = (1S,2R)-1-C-(indol-3-yl)glycerol 3-phosphate + CO2 + H2O [RHEA:23476]
Step 5 of 5: Tryptophan synthase alpha chain, gene trpA (Rv1613), UniProt P9WFY1, EC 4.2.1.20
  (1S,2R)-1-C-(indol-3-yl)glycerol 3-phosphate + L-serine = D-glyceraldehyde 3-phosphate + L-tryptophan + H2O [RHEA:10532]
  Evidence for the pathway: by sequence model
Step 5 of 5: Tryptophan synthase beta chain, gene trpB (Rv1612), UniProt P9WFX9, EC 4.2.1.20
  (1S,2R)-1-C-(indol-3-yl)glycerol 3-phosphate + L-serine = D-glyceraldehyde 3-phosphate + L-tryptophan + H2O [RHEA:10532]
  Cofactors: pyridoxal 5'-phosphate
  Function: The beta subunit is responsible for the synthesis of L-tryptophan from indole and L-serine.
  Evidence for the pathway: by sequence model
